Complex: Rsph4a-Rsph9 complex
Organism: Mus musculus
Source: CORUM 5.0

Subunits:
Rsph4a
Rsph9